Organism: Homo sapiens
Source: CollecTRI2 (part 2 of 2)
Regulator class: DNA-binding transcription factor
Content: signed links from curated resources and from text mining of abstracts (ExTRI2); counts in brackets are statements of an increase or a decrease

Activated targets, continued:
- USP7: TFactS; PMID 11719506
- VEGFA: ExTRI2, GEREDB, NTNU Curated (11 up, 0 down); PMID 19028702, 21666711, 23287320, 34167524, 27752995, 31436248, 28052321, 23268421 and 5 more
- VEGFC: ExTRI2 (2 up, 0 down); PMID 26093087, 23336661
- VGF: ExTRI2; PMID 38041128
- VIM: ExTRI2, GEREDB (13 up, 2 down); PMID 19028702, 29687851, 26465952, 23786654, 29115520, 25072505, 33482182, 35603730 and 7 more
- VLDLR: TFactS; PMID 19095649
- WNT10A: ExTRI2 (2 up, 0 down); PMID 29844390
- WNT5A: ExTRI2 (2 up, 0 down); PMID 19107131, 19424602
- WNT7B (Wnt family member 7B): ExTRI2 (2 up, 0 down); PMID 29844390
- XBP1: ExTRI2 (2 up, 0 down); PMID 36842643
- XRCC1 (X-ray repair cross complementing 1): ExTRI2 (4 up, 0 down); PMID 22266871
- YAP1: ExTRI2 (3 up, 0 down); PMID 31957872, 34445421, 32472648
- ZEB2: ExTRI2 (2 up, 0 down); PMID 24443799, 19107131, 19424592, 19431210

Repressed targets (112):
- ADAM12 (ADAM metallopeptidase domain 12): TFactS; PMID 19095649
- ALCAM (activated leukocyte cell adhesion molecule): TFactS; PMID 18924150
- AMH (anti-Mullerian hormone): TFactS; PMID 12444557
- ANO1 (anoctamin 1): ExTRI2 (0 up, 6 down); PMID 30802137, 32766732
- AQP1 (aquaporin 1 (Colton blood group)): ExTRI2, Pavlidis2021 (3 up, 1 down); PMID 27157540, 32766732
- AR (androgen receptor): ExTRI2 (1 up, 1 down); PMID 33955576, 21633508
- ARC (activity regulated cytoskeleton associated protein): ExTRI2 (1 up, 1 down); PMID 19479712
- ATG12 (autophagy related 12): TFactS; PMID 19095649
- BAX (BCL2 associated X, apoptosis regulator): ExTRI2 (0 up, 3 down); PMID 25855960, 26339341, 32982280
- BNIP3 (BCL2 interacting protein 3): ExTRI2; PMID 30653446
- CASP3 (caspase 3): ExTRI2 (1 up, 1 down); PMID 36566296, 32982280
- CCNA2 (cyclin A2): ExTRI2 (0 up, 2 down); PMID 18276799, 32982280
- CCPG1 (cell cycle progression 1): TFactS; PMID 18924150
- CD24 (CD24 molecule): ExTRI2, NTNU Curated (2 up, 2 down); PMID 21666711, 30382189, 36116198, 23544423
- CDH1 (cadherin 1): ExTRI2, GEREDB (10 up, 19 down); PMID 19028702, 29416661, 22086851, 27533453, 22900095, 24915900, 29115520, 29164577 and 20 more
- CDK1 (cyclin dependent kinase 1): ExTRI2 (1 up, 1 down); PMID 32982280, 34113570, 21453386
- CDKN1A (cyclin dependent kinase inhibitor 1A): ExTRI2, GEREDB (0 up, 9 down); PMID 16322228, 22967421, 30214285, 20024601, 32982280
- CDKN1B (cyclin dependent kinase inhibitor 1B): ExTRI2; PMID 34928956
- CDKN2B (cyclin dependent kinase inhibitor 2B): ExTRI2; PMID 26317501
- CLCA1 (chloride channel accessory 1): TFactS; PMID 19095649
- CLCA2 (chloride channel accessory 2): TFactS; PMID 19095649
- COL10A1 (collagen type X alpha 1 chain): ExTRI2 (1 up, 1 down); PMID 28670366, 25028519
- CX3CL1 (C-X3-C motif chemokine ligand 1): TFactS; PMID 19095649
- CYLD (CYLD lysine 63 deubiquitinase): ExTRI2, NTNU Curated (0 up, 5 down); PMID 21577203
- CYP19A1 (cytochrome P450 family 19 subfamily A member 1): ExTRI2; PMID 36566296
- DARS2 (aspartyl-tRNA synthetase 2, mitochondrial): TFactS; PMID 11719506
- DMP1 (dentin matrix acidic phosphoprotein 1): TFactS; PMID 19095649
- DNAJB9 (DnaJ heat shock protein family (Hsp40) member B9): TFactS; PMID 18924150
- DNM1L (dynamin 1L): ExTRI2; PMID 30347228
- EDNRB (endothelin receptor type B): ExTRI2 (0 up, 4 down); PMID 29484400
- EFNA5 (ephrin A5): ExTRI2; PMID 9247260
- EGR1 (early growth response 1): ExTRI2; PMID 29702195
- EGR2 (early growth response 2): ExTRI2, TRRUST, TFactS, DoRothEA_A (0 up, 4 down); PMID 18924150
- EIF2AK3 (eukaryotic translation initiation factor 2 alpha kinase 3): ExTRI2; PMID 29581853
- EMB (embigin): TFactS; PMID 11719506
- ESR1 (estrogen receptor 1): ExTRI2 (1 up, 1 down); PMID 27689403, 19191023
- F2RL1 (F2R like trypsin receptor 1): ExTRI2; PMID 38001823
- FAS (Fas cell surface death receptor): ExTRI2, TRRUST (1 up, 3 down); PMID 21135115, 22087285, 37695315
- FERMT2 (FERM domain containing kindlin 2): ExTRI2; PMID 23337877
- FGF10 (fibroblast growth factor 10): ExTRI2; PMID 36543133
- FKBP1A (FKBP prolyl isomerase 1A): TFactS; PMID 19095649
- FOS (Fos proto-oncogene, AP-1 transcription factor subunit): ExTRI2 (0 up, 2 down); PMID 37457313
- FOXA1 (forkhead box A1): ExTRI2, TFactS; PMID 18924150, 31960430
- FOXS1 (forkhead box S1): ExTRI2 (0 up, 2 down); PMID 30918291, 31969097, 30098229
- GAS1 (growth arrest specific 1): ExTRI2 (1 up, 1 down); PMID 20050020, 34667115
- GATM (glycine amidinotransferase): TFactS; PMID 18924150
- GOSR1 (golgi SNAP receptor complex member 1): TFactS; PMID 11719506
- GRHL2 (grainyhead like transcription factor 2): TFactS; PMID 19095649
- H2AX (H2A.X variant histone): TRRUST; PMID 21860067
- HLA-A (major histocompatibility complex, class I, A): ExTRI2; PMID 26057149
- HLA-G (major histocompatibility complex, class I, G): ExTRI2; PMID 23592762
- IVL (involucrin): ExTRI2; PMID 38001823
- JUP (junction plakoglobin): TFactS; PMID 11719506
- KANK1 (KN motif and ankyrin repeat domains 1): TFactS; PMID 18924150
- KIDINS220 (kinase D interacting substrate 220): TFactS; PMID 18924150
- KREMEN1 (kringle containing transmembrane protein 1): TFactS; PMID 19095649
- KRT10 (keratin 10): ExTRI2; PMID 38001823
- LRRK2 (leucine rich repeat kinase 2): ExTRI2; PMID 35609560
- MAPK1 (mitogen-activated protein kinase 1): ExTRI2 (0 up, 2 down); PMID 18281251
- MIR3613 (microRNA 3613): ExTRI2; PMID 38048859
- MLH1 (mutL homolog 1): NTNU Curated (0 up, 2 down); PMID 24165159
- MMP13 (matrix metallopeptidase 13): TFactS; PMID 19095649, 14691458
- MMP14 (matrix metallopeptidase 14): ExTRI2, GEREDB (2 up, 1 down); PMID 19028702, 33170154, 18286538
- MTOR (mechanistic target of rapamycin kinase): ExTRI2; PMID 30396954
- MTUS1 (microtubule associated scaffold protein 1): TFactS; PMID 18924150
- MYO1E (myosin IE): TFactS; PMID 18924150
- MYOD1 (myogenic differentiation 1): ExTRI2; PMID 16964293
- NEK7 (NIMA related kinase 7): ExTRI2; PMID 33288903, 33765345
- NLRP3 (NLR family pyrin domain containing 3): ExTRI2; PMID 33288903, 33765345
- NOTCH1 (notch receptor 1): ExTRI2; PMID 30396954
- NR1H4 (nuclear receptor subfamily 1 group H member 4): TFactS; PMID 19095649
- NTRK2 (neurotrophic receptor tyrosine kinase 2): ExTRI2, TFactS (0 up, 2 down); PMID 18924150, 28870922
- NUMB (NUMB endocytic adaptor protein): ExTRI2; PMID 17312394
- OCLN (occludin): ExTRI2; PMID 32610119
- PAX3 (paired box 3): ExTRI2; PMID 9247260
- PCNA (proliferating cell nuclear antigen): ExTRI2 (1 up, 1 down); PMID 29343518, 36566296
- PDE4B (phosphodiesterase 4B): TFactS; PMID 18924150
- PF4 (platelet factor 4): TFactS; PMID 19095649
- PGR (progesterone receptor): ExTRI2; PMID 19191023
- PMAIP1 (phorbol-12-myristate-13-acetate-induced protein 1): ExTRI2 (0 up, 2 down); PMID 29702195
- PPARG (peroxisome proliferator activated receptor gamma): ExTRI2 (0 up, 2 down); PMID 35594713
- PPP1R13L (protein phosphatase 1 regulatory subunit 13 like): ExTRI2 (1 up, 1 down); PMID 26024388, 35251038
- PRKCH (protein kinase C eta): TFactS; PMID 18924150
- PTTG1 (PTTG1 regulator of sister chromatid separation, securin): ExTRI2; PMID 29190924
- RGS4 (regulator of G protein signaling 4): TFactS; PMID 19095649
- RIPK3 (receptor interacting serine/threonine kinase 3): ExTRI2 (0 up, 2 down); PMID 33288903
- SFRP2 (secreted frizzled related protein 2): ExTRI2, TFactS; PMID 12444557, 16328026
- SGK1 (serum/glucocorticoid regulated kinase 1): ExTRI2, TFactS; PMID 18924150
- SH3GLB1 (SH3 domain containing GRB2 like, endophilin B1): TFactS; PMID 11719506
- SKIC8 (SKI8 subunit of superkiller complex): TFactS; PMID 19095649
- SLC5A5 (solute carrier family 5 member 5): ExTRI2; PMID 35406554
- SLIT2 (slit guidance ligand 2): TFactS, DoRothEA_A (0 up, 2 down); PMID 18924150
- SOCS1 (suppressor of cytokine signaling 1): ExTRI2, TRRUST, NTNU Curated (4 up, 1 down); PMID 24058673, 32766732
- SOX10 (SRY-box transcription factor 10): ExTRI2; PMID 26261006
- SOX5 (SRY-box transcription factor 5): ExTRI2; PMID 23423383
- SOX6 (SRY-box transcription factor 6): ExTRI2; PMID 23423383
- SOX9 (SRY-box transcription factor 9): ExTRI2, TRRUST, Pavlidis2021 (4 up, 2 down); PMID 17409199, 25632159, 18218620, 23423383, 36931279, 35051534, 30321514, 23994639
- STAG1 (STAG1 cohesin complex component): ExTRI2; PMID 18276799
- SUFU (SUFU negative regulator of hedgehog signaling): ExTRI2, TFactS; PMID 19095649, 24217340, 22992192
- SYNM (synemin): TFactS; PMID 18924150
- TGFB1 (transforming growth factor beta 1): ExTRI2, NTNU Curated (1 up, 2 down); PMID 22859956, 29773652, 25908851, 31929563
- TJP1 (tight junction protein 1): ExTRI2; PMID 32610119
- TNFAIP6 (TNF alpha induced protein 6): TFactS; PMID 19095649
- TNFRSF10B (TNF receptor superfamily member 10b): ExTRI2, TRRUST (0 up, 2 down); PMID 21135115
- TOM1 (target of myb1 membrane trafficking protein): TFactS; PMID 11719506
- TP53 (tumor protein p53): ExTRI2, TFactS (1 up, 3 down); PMID 18924150, 25262609, 19214186, 24433772, 24289472, 19902354
- TP53BP2 (tumor protein p53 binding protein 2): ExTRI2; PMID 30389910
- TSC22D1 (TSC22 domain family member 1): TFactS; PMID 11719506
- TYR (tyrosinase): ExTRI2; PMID 38001823
- VEGFB (vascular endothelial growth factor B): ExTRI2; PMID 34167524
- WNT2B (Wnt family member 2B): ExTRI2 (2 up, 2 down); PMID 31036756, 7208978, 8090278, 19360354
- WNT4 (Wnt family member 4): ExTRI2; PMID 21816948

Targets with no sign in the literature, given a positive sign by the database's default rules (78):
- ABCA2 (ATP binding cassette subfamily A member 2): ExTRI2; PMID 32814794
- ABCB4 (ATP binding cassette subfamily B member 4): ExTRI2; PMID 32814794
- ABCB7 (ATP binding cassette subfamily B member 7): ExTRI2; PMID 32814794
- ABCC2 (ATP binding cassette subfamily C member 2): ExTRI2; PMID 32814794
- ABCG1 (ATP binding cassette subfamily G member 1): ExTRI2; PMID 32814794
- ANGPT2 (angiopoietin 2): ExTRI2; PMID 34167524
- B4GALT1 (beta-1,4-galactosyltransferase 1): ExTRI2; PMID 26315939
- CCL2 (C-C motif chemokine ligand 2): ExTRI2; PMID 25104358
- CDT1 (chromatin licensing and DNA replication factor 1): ExTRI2; PMID 27863397
- CEP70 (centrosomal protein 70): ExTRI2; PMID 29449694
- CFLAR (CASP8 and FADD like apoptosis regulator): ExTRI2, GEREDB; PMID 19860666
- COL5A2 (collagen type V alpha 2 chain): ExTRI2; PMID 23167388
- CSF1 (colony stimulating factor 1): ExTRI2; PMID 25104358
- DDR2 (discoidin domain receptor tyrosine kinase 2): ExTRI2; PMID 35140200
- DKK2 (dickkopf Wnt signaling pathway inhibitor 2): ExTRI2, NTNU Curated; PMID 16328026
- DKK3 (dickkopf Wnt signaling pathway inhibitor 3): ExTRI2, NTNU Curated; PMID 16328026
- DKK4 (dickkopf Wnt signaling pathway inhibitor 4): ExTRI2, NTNU Curated; PMID 16328026
- DNMT1 (DNA methyltransferase 1): ExTRI2; PMID 37943795, 22110720
- DVL2 (dishevelled segment polarity protein 2): ExTRI2; PMID 33765345
- DYRK1B (dual specificity tyrosine phosphorylation regulated kinase 1B): ExTRI2; PMID 26784250
- E2F1 (E2F transcription factor 1): ExTRI2; PMID 32766732, 26024388
- EREG (epiregulin): ExTRI2; PMID 24889938
- ETF1 (eukaryotic translation termination factor 1): ExTRI2; PMID 31245876
- FASLG (Fas ligand): ExTRI2; PMID 24737325
- FGF21 (fibroblast growth factor 21): ExTRI2; PMID 35626717
- FOXA3 (forkhead box A3): ExTRI2; PMID 31960430
- FOXD2 (forkhead box D2): ExTRI2; PMID 28286175
- FOXF2 (forkhead box F2): ExTRI2; PMID 28286175
- FRZB (frizzled related protein): ExTRI2, GEREDB, NTNU Curated; PMID 17035233, 16328026
- GCG (glucagon): ExTRI2; PMID 12064000, 12749267
- GLI3 (GLI family zinc finger 3): ExTRI2; PMID 18057099, 36139698, 1650914
- GREM1 (gremlin 1, DAN family BMP antagonist): ExTRI2, GEREDB; PMID 19860666, 30272371
- HCK (HCK proto-oncogene, Src family tyrosine kinase): ExTRI2; PMID 26619401
- HIP1 (huntingtin interacting protein 1): ExTRI2; PMID 30352124, 21747117
- IGFBP5 (insulin like growth factor binding protein 5): ExTRI2; PMID 20024692
- IHH (Indian hedgehog signaling molecule): ExTRI2; PMID 25435423
- IKBKE (inhibitor of nuclear factor kappa B kinase subunit epsilon): ExTRI2; PMID 22493246
- IL1A (interleukin 1 alpha): ExTRI2; PMID 16880536
- IL1R2 (interleukin 1 receptor type 2): ExTRI2, TRRUST; PMID 16880536
- ITGA2 (integrin subunit alpha 2): ExTRI2; PMID 35140200
- KLF4 (KLF transcription factor 4): ExTRI2; PMID 30712329
- LATS1 (large tumor suppressor kinase 1): ExTRI2; PMID 35003351
- LGALS1 (galectin 1): ExTRI2; PMID 32747535
- LHX1 (LIM homeobox 1): ExTRI2; PMID 30076415
- MCL1 (MCL1 apoptosis regulator, BCL2 family member): ExTRI2; PMID 28945232
- MIR1249 (microRNA 1249): ExTRI2; PMID 28365245
- MVP (major vault protein): ExTRI2; PMID 32493277, 33637972
- NEO1 (neogenin 1): ExTRI2; PMID 29137400, 23775842
- NFIC (nuclear factor I C): ExTRI2; PMID 34637578
- NKX2-8 (NK2 homeobox 8): GEREDB; PMID 16888327
- OLIG1 (oligodendrocyte transcription factor 1): ExTRI2; PMID 34592910
- OLIG2 (oligodendrocyte transcription factor 2): ExTRI2; PMID 21775418
- OSR1 (odd-skipped related transcription factor 1): ExTRI2; PMID 32289375
- PENK (proenkephalin): ExTRI2; PMID 20024692
- PLK2 (polo like kinase 2): ExTRI2; PMID 23703673
- PPP2R1A (protein phosphatase 2 scaffold subunit Aalpha): ExTRI2; PMID 31245876
- PRDM1 (PR/SET domain 1): ExTRI2, GEREDB; PMID 19860666, 18832070
- PRKCA (protein kinase C alpha): ExTRI2; PMID 12907651
- PRR11 (proline rich 11): ExTRI2; PMID 33477943
- RAB31 (RAB31, member RAS oncogene family): ExTRI2; PMID 30534536
- RAC1 (Rac family small GTPase 1): ExTRI2; PMID 31245876
- RPS6KB2 (ribosomal protein S6 kinase B2): ExTRI2; PMID 19575820
- RRAS2 (RAS related 2): ExTRI2; PMID 29449694
- S100A7 (S100 calcium binding protein A7): ExTRI2, TRRUST; PMID 16880536
- S100A9 (S100 calcium binding protein A9): ExTRI2, TRRUST; PMID 16880536
- SFRP4 (secreted frizzled related protein 4): ExTRI2; PMID 16328026
- SFRP5 (secreted frizzled related protein 5): ExTRI2; PMID 16328026
- SKA2 (spindle and kinetochore associated complex subunit 2): ExTRI2; PMID 33477943
- SMAD4 (SMAD family member 4): TRRUST; PMID 24739390
- SOX18 (SRY-box transcription factor 18): ExTRI2; PMID 26588701
- SREBF1 (sterol regulatory element binding transcription factor 1): ExTRI2; PMID 26010061
- SRF (serum response factor): ExTRI2; PMID 33143723
- TET1 (tet methylcytosine dioxygenase 1): ExTRI2; PMID 30730955
- TP63 (tumor protein p63): ExTRI2; PMID 27760825
- UPF3A (UPF3A regulator of nonsense mediated mRNA decay): ExTRI2; PMID 29449694
- WIF1 (Wnt inhibitory factor 1): ExTRI2; PMID 16328026
- XPO1 (exportin 1): ExTRI2; PMID 31245876
- YY1 (YY1 transcription factor): ExTRI2; PMID 1309593, 25954903

Regulator: GLI1 (GLI family zinc finger 1)
